atxn1a (ZFIN:ZDB-GENE-060503-759)
GO-CAM causal activity model. Organism: Danio rerio.

Other statements:
- atxn1a (located in nucleus) [PMID 19085187]